SF3A1-SF3A2-SF3A3 complex

Organism: Homo sapiens

Subunits
Splicing factor 3A subunit 1 (SF3A1, UniProt Q15459). Subunit of the splicing factor SF3A required for 'A' complex assembly formed by the stable binding of U2 snRNP to the branchpoint sequence (BPS) in pre-mRNA. Sequence independent binding of SF3A/SF3B complex upstream of the branch site is essential, it may anchor U2 snRNP to the pre-mRNA. May also be involved in the assembly of the 'E' complex.
Splicing factor 3A subunit 2 (SF3A2, UniProt Q15428). Subunit of the splicing factor SF3A required for 'A' complex assembly formed by the stable binding of U2 snRNP to the branchpoint sequence (BPS) in pre-mRNA. Sequence independent binding of SF3A/SF3B complex upstream of the branch site is essential, it may anchor U2 snRNP to the pre-mRNA. May also be involved in the assembly of the 'E' complex.
Splicing factor 3A subunit 3 (SF3A3, UniProt Q12874). Subunit of the splicing factor SF3A required for 'A' complex assembly formed by the stable binding of U2 snRNP to the branchpoint sequence (BPS) in pre-mRNA. Sequence independent binding of SF3A/SF3B complex upstream of the branch site is essential, it may anchor U2 snRNP to the pre-mRNA. May also be involved in the assembly of the 'E' complex.